Ortholog: metal-phytosiderophore transporter
KEGG ortholog K28864
Symbol: YSL-PS

Functional classification:
KEGG Orthology (KO) > Brite Hierarchies > Protein families: signaling and cellular processes > Transporters
Transporters > Other transporters > Electrochemical potential-driven transporters

Genes in model organisms:
Oryza sativa japonica (Japanese rice): osysl16, osysl15

Cross-references:
TC: 2.A.67.2

References:
Curie C et al. Maize yellow stripe1 encodes a membrane protein directly involved in Fe(III) uptake. Nature 409:346-9 (2001) doi:10.1038/35053080
Araki R et al. A novel barley yellow stripe 1-like transporter (HvYSL2) localized to the root endodermis transports metal-phytosiderophore complexes. Plant Cell Physiol 52:1931-40 (2011) doi:10.1093/pcp/pcr126
Harada E et al. Structural element responsible for the Fe(III)-phytosiderophore specific transport by HvYS1 transporter in barley. FEBS Lett 581:4298-302 (2007) doi:10.1016/j.febslet.2007.08.011
